Ortholog: DNA-directed RNA polymerase III subunit RPC3
KEGG ortholog K03023
Symbol: RPC3, POLR3C

Pathways:
- RNA polymerase (map03020)
- Cytosolic DNA-sensing pathway (map04623)

Functional classification:
- KEGG Orthology (KO) > Brite Hierarchies > Protein families: genetic information processing > Transcription machinery
- Transcription machinery > Eukaryotic type > RNA polymerase III system > RNA polymerase III > Pol III specific subunits
- RNA polymerases [br01611.html] > RNA polymerases in prokaryotes and eukaryotes

Genes in model organisms:
- Homo sapiens (human): 101060460, POLR3C
- Mus musculus (house mouse): Polr3c
- Drosophila melanogaster (fruit fly): Polr3C
- Caenorhabditis elegans (nematode): let-611
- Saccharomyces cerevisiae (budding yeast): RPC82
- Arabidopsis thaliana (thale cress): AT3G49000
- Rattus norvegicus (rat): Polr3c
- Danio rerio (zebrafish): polr3c
- Schizosaccharomyces pombe (fission yeast): rpc82
- Oryza sativa japonica (Japanese rice): 4325277

References:
- Chiu YH et al. RNA polymerase III detects cytosolic DNA and induces type I interferons through the RIG-I pathway. Cell 138:576-91 (2009) doi:10.1016/j.cell.2009.06.015
